Reactions and enzymes of one metabolic pathway
-  (EC 1.13.11); naphthalene 1,2-dioxygenase (EC 1.14.12.12): indole + NADH + H+ + O2 = cis-indole-2,3-dihydrodiol + NAD+
   note: natural substrates
   ids: MetaCyc RXN-9819; BRENDA BS441468
-  (EC SPONTANEOUS): indoxyl + dioxygen = indigo + H2O
   note: This reaction occurrs spontaneously in the presence of oxygen |CITS: [6353574]|.; natural substrates
   ids: MetaCyc RXN-9820
-  (EC SPONTANEOUS): cis-indole-2,3-dihydrodiol = indoxyl + H2O
   note: This spontaneous dehydration reaction is used in the synthetic pathway for |FRAME: CPD-10525| manufacturing |CITS: [6353574]|.; natural substrates
   ids: MetaCyc RXN-9818
Gene names in square brackets are Swiss-Prot proteins with that EC number.

Pathway: indigo biosynthesis (MetaCyc pathway; reactions matched in BKMS-react)